Pathways implicated by the gene expression differences in YAC128 mouse striata
Similar striatal gene expression profiles in the striatum of the YAC128 and HdhQ150 mouse models of Huntington’s disease are not reflected in mutant Huntingtin inclusion prevalence. Zubeyde Bayram-Weston, et al. BMC Genomics. 2015;16:1079. PMC4687121, Fig. 2

Pathways implicated by the gene expression differences in YAC128 mouse striata. List of differentially expressed genes were generated by t-test using a nominal p < 0.01; DAVID was used for the pathway analysis with a pathway filter q < 0.05. The pathway node size is proportional to gene membership and the edges joining nodes are weighted by gene overlap between nodes. Terms have been clustered into groups that contain 90 % genetic similarity on average. The most significant term of the cluster has been displayed. These terms have been further clustered at a level of 50 % average genetic similarity and colour-coded by cluster

Candidate Homo sapiens genes, from OCR of the figure and alias matching: CDH13, CDH3, CDH2, CDH12, CDH8, CDH9, CDH15, CDH16, CDH5, CDH6, CDH17, CDH4, CDH11, CDH20, CDH7, CDH10, CDH18, CDH1, RASA1, CDH22, CDH19, CDH24
